Acetaminophen (part 16 of 20)
Mus musculus, Comparative Toxicogenomics Database, MeSH D000082

- amlexanox inhibits the reaction [Acetaminophen results in increased phosphorylation of TBK1 protein] (PMID 31697998)
- [Clofibrate co-treated with Acetaminophen] affects the expression of TCEA3 mRNA (PMID 17585979)
- [Clofibrate co-treated with Acetaminophen] affects the expression of TCEAL9 mRNA (PMID 17585979)
- [Clofibrate co-treated with Acetaminophen] affects the expression of TCF7L2 mRNA (PMID 17585979)
- [Clofibrate co-treated with Acetaminophen] affects the expression of TCL1B1 mRNA (PMID 17585979)
- [Clofibrate co-treated with Acetaminophen] affects the expression of TCTA mRNA (PMID 17585979)
- [Clofibrate co-treated with Acetaminophen] affects the expression of TCTE1 mRNA (PMID 17585979)
- [Clofibrate co-treated with Acetaminophen] affects the expression of TFPI2 mRNA (PMID 17585979)
- [Clofibrate co-treated with Acetaminophen] affects the expression of TFR2 mRNA (PMID 17585979)
- [Clofibrate co-treated with Acetaminophen] affects the expression of TG mRNA (PMID 17585979)
- Acetaminophen results in increased expression of and results in increased secretion of TGFB1 protein (PMID 31132129)
- [Clofibrate co-treated with Acetaminophen] affects the expression of TGIF1 mRNA (PMID 17585979)
- [Clofibrate co-treated with Acetaminophen] affects the expression of TGOLN1 mRNA (PMID 17585979)
- [Clofibrate co-treated with Acetaminophen] affects the expression of THBS1 mRNA (PMID 17585979)
- [Clofibrate co-treated with Acetaminophen] affects the expression of THRSP mRNA (PMID 17585979)
- [Clofibrate co-treated with Acetaminophen] affects the expression of TIAM1 mRNA (PMID 17585979)
- [Clofibrate co-treated with Acetaminophen] affects the expression of TIMD2 mRNA (PMID 17585979)
- [Clofibrate co-treated with Acetaminophen] affects the expression of TIMM10B mRNA (PMID 17585979)
- [Clofibrate co-treated with Acetaminophen] affects the expression of TLCD4 mRNA (PMID 17585979)
- [Clofibrate co-treated with Acetaminophen] affects the expression of TLK2 mRNA (PMID 17585979)
- Chlorogenic Acid inhibits the reaction [Acetaminophen results in increased expression of TLR3 protein] (PMID 26079055)
- Chlorogenic Acid inhibits the reaction [Acetaminophen results in increased expression of TLR4 protein] (PMID 26079055)
- [Ethanol co-treated with isopentyl alcohol] promotes the reaction [TLR4 results in increased susceptibility to Acetaminophen] (PMID 16439473)
- TLR4 results in increased susceptibility to Acetaminophen (PMID 16439473)
- TLR9 protein results in increased susceptibility to Acetaminophen (PMID 19164858)
- [Clofibrate co-treated with Acetaminophen] affects the expression of TLX2 mRNA (PMID 17585979)
- [Clofibrate co-treated with Acetaminophen] affects the expression of TM2D2 mRNA (PMID 17585979)
- [Clofibrate co-treated with Acetaminophen] affects the expression of TM9SF3 mRNA (PMID 17585979)
- [Clofibrate co-treated with Acetaminophen] affects the expression of TMEM147 mRNA (PMID 17585979)
- 2-(1,3-dimethyl-2,6-dioxo-1,2,3,6-tetrahydro-7H-purin-7-yl)-N-(4-isopropylphenyl)acetamide inhibits the reaction [Acetaminophen results in increased secretion of TNF protein] (PMID 20720158)
- 3-(4-chlorophenyl)-3-(2-(dimethylamino)ethyl)isochroman-1-one inhibits the reaction [SB 657510 inhibits the reaction [Acetaminophen results in increased expression of TNF mRNA]] (PMID 26176337)
- (4-(((2-(3-fluoro-4-(trifluoromethyl)phenyl)-4-methyl-1,3-thiazol-5-yl)methyl)sulfanyl)-2-methylphenoxy)acetic acid inhibits the reaction [Acetaminophen results in increased expression of TNF mRNA] (PMID 39617257)
- (4-(((2-(3-fluoro-4-(trifluoromethyl)phenyl)-4-methyl-1,3-thiazol-5-yl)methyl)sulfanyl)-2-methylphenoxy)acetic acid inhibits the reaction [Acetaminophen results in increased expression of TNF protein] (PMID 39617257)
- 4-(4-(3-(pyridin-2-yl)-1H-pyrazol-4-yl)pyridin-2-yl)-N-(tetrahydro-2H-pyran-4-yl)benzamide inhibits the reaction [Acetaminophen results in increased expression of and results in increased secretion of TNF protein] (PMID 31132129)
- Acetaminophen affects the expression of and affects the secretion of TNF protein (PMID 27826632)
- Acetaminophen affects the reaction [Lipopolysaccharides results in increased secretion of TNF protein] (PMID 9281604)
- Acetaminophen results in increased expression of and results in increased secretion of TNF protein (PMID 28687253, 31132129)
- Acetylcysteine inhibits the reaction [Acetaminophen results in increased expression of TNF protein] (PMID 37458150)
- allyl methyl disulfide inhibits the reaction [Acetaminophen results in increased expression of TNF protein] (PMID 26969520)
- amlexanox inhibits the reaction [Acetaminophen results in increased expression of TNF mRNA] (PMID 31697998)
- Aspirin inhibits the reaction [Acetaminophen results in increased expression of TNF mRNA] (PMID 19164858)
- Biflavonoids inhibits the reaction [Acetaminophen results in increased secretion of TNF protein] (PMID 27161652)
- carfilzomib inhibits the reaction [Acetaminophen results in increased expression of TNF protein] (PMID 27900802)
- Carnosine inhibits the reaction [Acetaminophen results in increased expression of TNF mRNA] (PMID 19799668)
- Carnosine inhibits the reaction [Acetaminophen results in increased expression of TNF protein] (PMID 19799668)
- Chlorogenic Acid inhibits the reaction [Acetaminophen results in increased expression of TNF mRNA] (PMID 26079055)
- Chlorogenic Acid inhibits the reaction [Acetaminophen results in increased secretion of TNF protein] (PMID 26079055)
- cobra venom factor inhibits the reaction [Acetaminophen results in increased expression of TNF protein] (PMID 22319198)
- [Deoxycholic Acid results in increased secretion of TNF protein] which results in increased susceptibility to Acetaminophen (PMID 33662127)
- Endotoxins promotes the reaction [Acetaminophen results in increased expression of TNF mRNA] (PMID 20500806)
- Endotoxins promotes the reaction [Acetaminophen results in increased expression of TNF protein] (PMID 20500806)
- [Ethanol co-treated with isopentyl alcohol co-treated with Acetaminophen] results in increased expression of TNF protein (PMID 16439473)
- Farnesol inhibits the reaction [Acetaminophen results in increased expression of TNF protein] (PMID 37458150)
- fasudil inhibits the reaction [Acetaminophen results in increased expression of TNF protein] (PMID 34078832)
- Irbesartan inhibits the reaction [Acetaminophen results in increased expression of TNF protein] (PMID 31967706)
- Ketamine inhibits the reaction [Acetaminophen results in increased expression of TNF protein] (PMID 37491939)
- magnolin inhibits the reaction [Acetaminophen results in increased expression of TNF protein] (PMID 39952301)
- manumycin inhibits the reaction [Acetaminophen results in increased expression of TNF mRNA] (PMID 19739265)
- manumycin inhibits the reaction [Acetaminophen results in increased expression of TNF protein] (PMID 19739265)
- Methionine inhibits the reaction [Acetaminophen results in increased expression of TNF mRNA] (PMID 19739265)
- Methionine inhibits the reaction [Acetaminophen results in increased expression of TNF protein] (PMID 19739265)
- naringin inhibits the reaction [Acetaminophen results in increased expression of TNF mRNA] (PMID 35166444, 35179299)
- nuciferine inhibits the reaction [Acetaminophen results in increased expression of TNF mRNA] (PMID 37107324)
- Peptides inhibits the reaction [Acetaminophen results in increased expression of TNF protein] (PMID 28687253)
- Plant Extracts inhibits the reaction [Acetaminophen results in increased expression of TNF protein] (PMID 32677766)
- Plant Preparations inhibits the reaction [Acetaminophen results in increased secretion of TNF protein] (PMID 18835260)
- pyrazolanthrone inhibits the reaction [Acetaminophen results in increased expression of TNF protein] (PMID 17185352)
- pyrazolanthrone inhibits the reaction [TNF protein results in increased susceptibility to Acetaminophen] (PMID 20371967)
- Resveratrol inhibits the reaction [Acetaminophen results in increased expression of TNF mRNA] (PMID 19014921)
- Rosiglitazone inhibits the reaction [Acetaminophen results in increased expression of TNF mRNA] (PMID 27866976)
- sappanone A inhibits the reaction [Acetaminophen results in increased expression of TNF mRNA] (PMID 36126895)
- SB 657510 inhibits the reaction [Acetaminophen results in increased expression of TNF mRNA] (PMID 26176337)
- sodium boranocarbonate affects the reaction [Acetaminophen results in increased expression of TNF mRNA] (PMID 30273691)
- TNF protein results in increased susceptibility to Acetaminophen (PMID 14557383, 20371967)
- TNFRSF1A protein affects the reaction [Acetaminophen results in increased expression of TNF mRNA] (PMID 14557383)
- TNFRSF1A protein affects the reaction [Acetaminophen results in increased expression of TNF protein] (PMID 14557383)
- TNFAIP3 protein affects the susceptibility to Acetaminophen (PMID 33460648)
- [TNFAIP3 protein affects the susceptibility to Acetaminophen] which affects the expression of TNFAIP3 protein (PMID 33460648)
- O(2)-vinyl-1-(pyrrolidin-1-yl)diazen-1-ium-1,2-diolate inhibits the reaction [Acetaminophen results in increased expression of TNFRSF1A mRNA] (PMID 12540782)
- TNFRSF1A protein affects the susceptibility to Acetaminophen (PMID 22461450)
- TNFRSF1A protein promotes the reaction [Acetaminophen results in increased expression of VCAM1 mRNA] (PMID 14557383)
- TNFRSF1A protein results in decreased susceptibility to Acetaminophen (PMID 14550746)
- TNFRSF1A protein results in increased susceptibility to Acetaminophen (PMID 14557383)
- O(2)-vinyl-1-(pyrrolidin-1-yl)diazen-1-ium-1,2-diolate inhibits the reaction [Acetaminophen results in increased expression of TNFRSF1B mRNA] (PMID 12540782)
- [Clofibrate co-treated with Acetaminophen] affects the expression of TNFRSF21 mRNA (PMID 17585979)
- [Clofibrate co-treated with Acetaminophen] affects the expression of TNK2 mRNA (PMID 17585979)
- [Clofibrate co-treated with Acetaminophen] affects the expression of TOM1 mRNA (PMID 17585979)
- [Clofibrate co-treated with Acetaminophen] affects the expression of TOMM70A mRNA (PMID 17585979)
- [Clofibrate co-treated with Acetaminophen] affects the expression of TPM2 mRNA (PMID 17585979)
- [Clofibrate co-treated with Acetaminophen] affects the expression of TPRA1 mRNA (PMID 17585979)
- [Clofibrate co-treated with Acetaminophen] affects the expression of TRAPPC2L mRNA (PMID 17585979)
- [Clofibrate co-treated with Acetaminophen] affects the expression of TRAPPC4 mRNA (PMID 17585979)
- [Clofibrate co-treated with Acetaminophen] affects the expression of TRIB3 mRNA (PMID 17585979)
- [Clofibrate co-treated with Acetaminophen] affects the expression of TRIM61 mRNA (PMID 17585979)
- [Clofibrate co-treated with Acetaminophen] affects the expression of TRMT2A mRNA (PMID 17585979)
- 4-aminobenzamide promotes the reaction [Acetaminophen results in decreased expression of TRP53 protein] (PMID 11461765)
- Acetaminophen results in increased expression of and results in increased phosphorylation of TRP53 protein (PMID 25319358)
- dioscin inhibits the reaction [Acetaminophen results in increased expression of TRP53 protein] (PMID 22939915)
- NAD promotes the reaction [Acetaminophen results in decreased expression of TRP53 protein] (PMID 11461765)
- Resveratrol inhibits the reaction [Acetaminophen results in increased expression of TRP53 protein] (PMID 25956474)
- schizandrol B inhibits the reaction [Acetaminophen results in increased activity of TRP53 protein] (PMID 25319358)
- schizandrol B inhibits the reaction [Acetaminophen results in increased expression of and results in increased phosphorylation of TRP53 protein] (PMID 25319358)
- [Clofibrate co-treated with Acetaminophen] affects the expression of TRP53INP2 mRNA (PMID 17585979)
- TRPA1 affects the susceptibility to Acetaminophen (PMID 20720158)
- [Clofibrate co-treated with Acetaminophen] affects the expression of TRPC5 mRNA (PMID 17585979)
- [Clofibrate co-treated with Acetaminophen] affects the expression of TRPM7 mRNA (PMID 17585979)
- [Clofibrate co-treated with Acetaminophen] affects the expression of TRPV2 mRNA (PMID 17585979)
- [Clofibrate co-treated with Acetaminophen] affects the expression of TSC1 mRNA (PMID 17585979)
- [Clofibrate co-treated with Acetaminophen] affects the expression of TSPAN9 mRNA (PMID 17585979)
- [Clofibrate co-treated with Acetaminophen] affects the expression of TTK mRNA (PMID 17585979)
- [Clofibrate co-treated with Acetaminophen] affects the expression of TTR mRNA (PMID 17585979)
- [Clofibrate co-treated with Acetaminophen] affects the expression of TUBB2A mRNA (PMID 17585979)
- [Clofibrate co-treated with Acetaminophen] affects the expression of TUBG1 mRNA (PMID 17585979)
- [Clofibrate co-treated with Acetaminophen] affects the expression of TUG1 mRNA (PMID 17585979)
- [Clofibrate co-treated with Acetaminophen] affects the expression of TWF2 mRNA (PMID 17585979)
- [Clofibrate co-treated with Acetaminophen] affects the expression of TWIST2 mRNA (PMID 17585979)
- [Clofibrate co-treated with Acetaminophen] affects the expression of TXNL4A mRNA (PMID 17585979)
- [Clofibrate co-treated with Acetaminophen] affects the expression of TYSND1 mRNA (PMID 17585979)
- [Clofibrate co-treated with Acetaminophen] affects the expression of U2AF1 mRNA (PMID 17585979)
- [Clofibrate co-treated with Acetaminophen] affects the expression of UBA5 mRNA (PMID 17585979)
- [Clofibrate co-treated with Acetaminophen] affects the expression of UBAP2L mRNA (PMID 17585979)
- [Clofibrate co-treated with Acetaminophen] affects the expression of UBC mRNA (PMID 17585979)
- [Clofibrate co-treated with Acetaminophen] affects the expression of UBE2D3 mRNA (PMID 17585979)
- [Clofibrate co-treated with Acetaminophen] affects the expression of UBL5 mRNA (PMID 17585979)
- [Clofibrate co-treated with Acetaminophen] affects the expression of UBR4 mRNA (PMID 17585979)
- [Clofibrate co-treated with Acetaminophen] affects the expression of UBXN8 mRNA (PMID 17585979)
- [Clofibrate co-treated with Acetaminophen] affects the expression of UCP1 mRNA (PMID 17585979)
- Genistein inhibits the reaction [Acetaminophen results in decreased expression of UGT1A1 mRNA] (PMID 23333575)
- hyperoside inhibits the reaction [Acetaminophen results in decreased expression of UGT1A1 mRNA] (PMID 26772156)
- Genistein inhibits the reaction [Acetaminophen results in decreased expression of UGT1A10 mRNA] (PMID 23333575)
- hyperoside inhibits the reaction [Acetaminophen results in decreased expression of UGT1A10 mRNA] (PMID 26772156)
- hyperoside inhibits the reaction [Acetaminophen results in decreased expression of UGT1A6 mRNA] (PMID 26772156)
- UGT1A6 protein results in increased glucuronidation of Acetaminophen (PMID 11903872)
- Genistein inhibits the reaction [Acetaminophen results in decreased expression of UGT1A6A mRNA] (PMID 23333575)
- Genistein inhibits the reaction [Acetaminophen results in decreased expression of UGT2B1 mRNA] (PMID 23333575)
- hyperoside inhibits the reaction [Acetaminophen results in decreased expression of UGT2B1 mRNA] (PMID 26772156)
- [Clofibrate co-treated with Acetaminophen] affects the expression of UMOD mRNA (PMID 17585979)
- [Clofibrate co-treated with Acetaminophen] affects the expression of UMPK-PS mRNA (PMID 17585979)
- O(2)-vinyl-1-(pyrrolidin-1-yl)diazen-1-ium-1,2-diolate inhibits the reaction [Acetaminophen results in increased expression of UNG mRNA] (PMID 12540782)
- [Clofibrate co-treated with Acetaminophen] affects the expression of UOX mRNA (PMID 17585979)
- [Clofibrate co-treated with Acetaminophen] affects the expression of UPP2 mRNA (PMID 17585979)
- [Clofibrate co-treated with Acetaminophen] affects the expression of UQCRB mRNA (PMID 17585979)
- [Clofibrate co-treated with Acetaminophen] affects the expression of USP12 mRNA (PMID 17585979)
- [Clofibrate co-treated with Acetaminophen] affects the expression of USP14 mRNA (PMID 17585979)
- [Clofibrate co-treated with Acetaminophen] affects the expression of USP18 mRNA (PMID 17585979)
- [Clofibrate co-treated with Acetaminophen] affects the expression of USP19 mRNA (PMID 17585979)
- [Clofibrate co-treated with Acetaminophen] affects the expression of UVRAG mRNA (PMID 17585979)
- [Clofibrate co-treated with Acetaminophen] affects the expression of VAMP5 mRNA (PMID 17585979)
- O(2)-vinyl-1-(pyrrolidin-1-yl)diazen-1-ium-1,2-diolate inhibits the reaction [Acetaminophen results in increased expression of VCAM1 mRNA] (PMID 12540782)
- [Clofibrate co-treated with Acetaminophen] affects the expression of VNN1 mRNA (PMID 17585979)
- [Clofibrate co-treated with Acetaminophen] affects the expression of VNN3 mRNA (PMID 17585979)
- [Clofibrate co-treated with Acetaminophen] affects the expression of VTN mRNA (PMID 17585979)
- [Clofibrate co-treated with Acetaminophen] affects the expression of WBP1 mRNA (PMID 17585979)
- [Clofibrate co-treated with Acetaminophen] affects the expression of WDR26 mRNA (PMID 17585979)
- [Clofibrate co-treated with Acetaminophen] affects the expression of WLS mRNA (PMID 17585979)
- [Clofibrate co-treated with Acetaminophen] affects the expression of WNT10B mRNA (PMID 17585979)
- [Clofibrate co-treated with Acetaminophen] affects the expression of WNT2B mRNA (PMID 17585979)
- [Clofibrate co-treated with Acetaminophen] affects the expression of WNT5B mRNA (PMID 17585979)
- [Clofibrate co-treated with Acetaminophen] affects the expression of WWC1 mRNA (PMID 17585979)
- [Clofibrate co-treated with Acetaminophen] affects the expression of XBP1 mRNA (PMID 17585979)
- [Clofibrate co-treated with Acetaminophen] affects the expression of XIAP mRNA (PMID 17585979)
- O(2)-vinyl-1-(pyrrolidin-1-yl)diazen-1-ium-1,2-diolate inhibits the reaction [Acetaminophen results in increased expression of XPA mRNA] (PMID 12540782)
- [Clofibrate co-treated with Acetaminophen] affects the expression of XPO7 mRNA (PMID 17585979)
- [Clofibrate co-treated with Acetaminophen] affects the expression of XPOT mRNA (PMID 17585979)
- [Clofibrate co-treated with Acetaminophen] affects the expression of XPR1 mRNA (PMID 17585979)
- [Clofibrate co-treated with Acetaminophen] affects the expression of XRCC1 mRNA (PMID 17585979)
- Acetaminophen results in increased expression of and affects the localization of YAP1 protein (PMID 34546377)
- YAP1 gene mutant form results in decreased susceptibility to Acetaminophen (PMID 34546377)
- [Clofibrate co-treated with Acetaminophen] affects the expression of YWHAB mRNA (PMID 17585979)
- [Clofibrate co-treated with Acetaminophen] affects the expression of ZAP70 mRNA (PMID 17585979)
- [Clofibrate co-treated with Acetaminophen] affects the expression of ZCCHC7 mRNA (PMID 17585979)
- [Clofibrate co-treated with Acetaminophen] affects the expression of ZFAND5 mRNA (PMID 17585979)
- [Clofibrate co-treated with Acetaminophen] affects the expression of ZFAND6 mRNA (PMID 17585979)
- [Clofibrate co-treated with Acetaminophen] affects the expression of ZFP51 mRNA (PMID 17585979)
- [Clofibrate co-treated with Acetaminophen] affects the expression of ZFP653 mRNA (PMID 17585979)
- [Clofibrate co-treated with Acetaminophen] affects the expression of ZFP68 mRNA (PMID 17585979)
- [Clofibrate co-treated with Acetaminophen] affects the expression of ZFTRAF1 mRNA (PMID 17585979)
- [Clofibrate co-treated with Acetaminophen] affects the expression of ZG16 mRNA (PMID 17585979)
- [Clofibrate co-treated with Acetaminophen] affects the expression of ZKSCAN6 mRNA (PMID 17585979)
- [Clofibrate co-treated with Acetaminophen] affects the expression of ZMYM6 mRNA (PMID 17585979)
- [Clofibrate co-treated with Acetaminophen] affects the expression of ZNHIT3 mRNA (PMID 17585979)
- [Clofibrate co-treated with Acetaminophen] affects the expression of ZWINT mRNA (PMID 17585979)
- [Clofibrate co-treated with Acetaminophen] affects the expression of ZYG11B mRNA (PMID 17585979)

Effects on cell and tissue processes:
- Acetaminophen affects acylglycerol metabolic process, in Placenta (PMID 39032760)
- [Acetaminophen affects acylglycerol metabolic process] which results in increased abundance of 1-stearoyl-2-docosahexaenoylglycerol, in Placenta (PMID 39032760)
- Acetaminophen affects adult locomotory behavior, in Brain (PMID 24361869)
- Acetaminophen results in decreased aerobic respiration, in Liver, Hepatocytes, Cells, Cultured (PMID 34401974)
- Acetaminophen results in decreased aerobic respiration, in Hepatocytes, Cell Line, Tumor (PMID 34401974)
- [Acetaminophen results in decreased aerobic respiration] which results in decreased abundance of maleic acid, in Hepatocytes, Cell Line, Tumor (PMID 34401974)
- ferrostatin-1 inhibits the reaction [Acetaminophen results in decreased aerobic respiration], in Hepatocytes, Cell Line, Tumor (PMID 34401974)
- ferrostatin-1 inhibits the reaction [Acetaminophen results in decreased aerobic respiration], in Liver, Hepatocytes, Cells, Cultured (PMID 34401974)
- ferrostatin-1 inhibits the reaction [[Acetaminophen results in decreased aerobic respiration] which results in decreased abundance of maleic acid], in Hepatocytes, Cell Line, Tumor (PMID 34401974)
- Membrane Transport Modulators inhibits the reaction [Acetaminophen results in decreased aerobic respiration], in Liver, Hepatocytes, Cells, Cultured (PMID 34401974)
- SMPD1 protein inhibits the reaction [Acetaminophen results in decreased aerobic respiration], in Hepatocytes, Cell Line, Tumor (PMID 34401974)
- TAZ protein inhibits the reaction [Acetaminophen results in decreased aerobic respiration], in Hepatocytes, Cell Line, Tumor (PMID 34401974)
- Acetaminophen results in increased alkaline phosphatase activity, in Serum (PMID 30273691)
- sodium boranocarbonate inhibits the reaction [Acetaminophen results in increased alkaline phosphatase activity], in Serum (PMID 30273691)
- Acetaminophen affects ammonium homeostasis, in Plasma (PMID 37491939)
- Acetaminophen affects ammonium homeostasis, in Brain (PMID 37491939)
- [Acetaminophen affects ammonium homeostasis] which results in increased abundance of Ammonia, in Plasma (PMID 37491939)
- [Acetaminophen affects ammonium homeostasis] which results in increased abundance of Ammonia, in Brain (PMID 37491939)
- [Acetaminophen co-treated with TNF protein] results in increased apoptotic DNA fragmentation, in Hepatocytes, Cells, Cultured (PMID 12085349)
- Acetaminophen results in increased apoptotic DNA fragmentation, in Thymocytes (PMID 14725611)
- Acetaminophen results in increased apoptotic DNA fragmentation, in Hepatocytes, Cells, Cultured (PMID 1957310)
- acetyl-aspartyl-glutamyl-valyl-aspartal inhibits the reaction [[Acetaminophen co-treated with TNF protein] results in increased apoptotic DNA fragmentation], in Hepatocytes, Cells, Cultured (PMID 12085349)
- benzyloxycarbonyl-isoleucyl-glutamyl-threonyl-aspartic acid fluoromethyl ketone inhibits the reaction [[Acetaminophen co-treated with TNF protein] results in increased apoptotic DNA fragmentation], in Hepatocytes, Cells, Cultured (PMID 12085349)
- DFFA mutant form inhibits the reaction [Acetaminophen results in increased apoptotic DNA fragmentation], in Thymocytes (PMID 14725611)
- [Acetaminophen co-treated with TNF protein] results in increased apoptotic process, in Hepatocytes, Cells, Cultured (PMID 12085349)
- Acetaminophen results in increased apoptotic process, in Hepatocytes (PMID 20644519, 33271250, 37046119)
- Acetaminophen results in increased apoptotic process, in Hepatocytes, Cells, Cultured (PMID 15486922)
- Acetaminophen results in increased apoptotic process, in Liver (PMID 27773698, 31967706, 33458793)
- Acetaminophen results in increased apoptotic process, in Liver, Hepatocytes (PMID 31697998)
- Acetaminophen results in increased apoptotic process, in Hepatocytes, Cell Line, Transformed (PMID 39827450)
- [Acetaminophen results in increased cell-cell signaling via exosome] which results in increased apoptotic process, in Liver, Hepatocytes (PMID 30375433)
- acetyl-aspartyl-glutamyl-valyl-aspartal inhibits the reaction [[Acetaminophen co-treated with TNF protein] results in increased apoptotic process], in Hepatocytes, Cells, Cultured (PMID 12085349)
- Acetylcysteine inhibits the reaction [Acetaminophen results in increased apoptotic process], in Liver (PMID 38551724)
- amlexanox inhibits the reaction [Acetaminophen results in increased apoptotic process], in Liver, Hepatocytes (PMID 31697998)
- benzyloxycarbonyl-isoleucyl-glutamyl-threonyl-aspartic acid fluoromethyl ketone inhibits the reaction [[Acetaminophen co-treated with TNF protein] results in increased apoptotic process], in Hepatocytes, Cells, Cultured (PMID 12085349)
- coenzyme Q10 inhibits the reaction [Acetaminophen results in increased apoptotic process], in Hepatocytes (PMID 33271250)
- Cyclosporine inhibits the reaction [[Fructose co-treated with Amino Acids, Peptides, and Proteins] promotes the reaction [Acetaminophen results in increased apoptotic process]], in Hepatocytes, Cells, Cultured (PMID 15486922)
- [DUSP1 protein affects the susceptibility to Acetaminophen] which affects apoptotic process, in Liver (PMID 22623522)
- Fomepizole inhibits the reaction [Acetaminophen results in increased apoptotic process], in Liver (PMID 38551724)
- [Fructose co-treated with Amino Acids, Peptides, and Proteins] promotes the reaction [Acetaminophen results in increased apoptotic process], in Hepatocytes, Cells, Cultured (PMID 15486922)
- IL1RN protein inhibits the reaction [Acetaminophen results in increased apoptotic process], in Hepatocytes (PMID 20644519)
- Irbesartan inhibits the reaction [Acetaminophen results in increased apoptotic process], in Liver (PMID 31967706)
- leupeptin promotes the reaction [Acetaminophen results in increased apoptotic process], in Liver (PMID 33458793)
- P2RX1 protein affects the reaction [Acetaminophen results in increased apoptotic process], in Liver (PMID 37046119)
- P2RX1 protein affects the reaction [Acetaminophen results in increased apoptotic process], in Hepatocytes (PMID 37046119)
- RWJ 800088 inhibits the reaction [Acetaminophen results in increased apoptotic process], in Liver (PMID 38551724)
- S-ethyl glutathione inhibits the reaction [[Acetaminophen co-treated with TNF protein] results in increased apoptotic process], in Hepatocytes, Cells, Cultured (PMID 12085349)
- S-Nitroso-N-Acetylpenicillamine inhibits the reaction [[TNF co-treated with Acetaminophen] results in increased apoptotic process], in Cells, Cultured, Hepatocytes (PMID 12774022)
- [TNF co-treated with Acetaminophen] results in increased apoptotic process, in Cells, Cultured, Hepatocytes (PMID 12774022)
- vadimezan affects the reaction [P2RX1 protein affects the reaction [Acetaminophen results in increased apoptotic process]], in Liver (PMID 37046119)
- Acetaminophen results in decreased aryl sulfotransferase activity, in Liver (PMID 26772156)
- hyperoside inhibits the reaction [Acetaminophen results in decreased aryl sulfotransferase activity], in Liver (PMID 26772156)
- Acetaminophen results in increased aspartate biosynthetic process, in Serum (PMID 29331651)
- Acetaminophen promotes the reaction [Carbon Tetrachloride results in decreased ATP biosynthetic process], in Liver (PMID 29873576)
- [SRT1720 co-treated with Acetaminophen] affects ATP hydrolysis activity, in Liver, Mitochondria (PMID 28827156)
- Acetaminophen affects ATP metabolic process, in Hepatocytes, Spheroids, Cellular (PMID 33022361)
- [Acetaminophen affects ATP metabolic process] which results in decreased abundance of Adenosine Triphosphate, in Hepatocytes, Spheroids, Cellular (PMID 33022361)
- Acetaminophen results in increased autophagosome, in Liver, Mitochondria (PMID 25752611)
- Acetaminophen results in increased autophagosome, in Placenta, Endothelial Cells (PMID 39032760)
- Chloroquine promotes the reaction [Acetaminophen results in increased autophagosome], in Liver, Mitochondria (PMID 25752611)
- Acetaminophen results in increased autophagy of mitochondrion, in Liver (PMID 25752611, 28827156)
- PRKN mutant form inhibits the reaction [Acetaminophen results in increased autophagy of mitochondrion], in Liver (PMID 25752611)
- Acetaminophen results in decreased behavioral response to acetic acid induced pain, in Abdomen (PMID 29499192)
- Acetaminophen promotes the reaction [Meperidine affects behavioral response to pain], in Tail (PMID 26429929)
- Acetaminophen results in decreased behavioral response to pain, in Tail (PMID 31524377)
- Guanabenz promotes the reaction [Acetaminophen results in decreased behavioral response to pain], in Tail (PMID 31524377)
- [NR1H4 gene mutant form affects bile acid metabolic process] which results in increased susceptibility to Acetaminophen, in Body Regions (PMID 33662127)
- Acetaminophen results in increased bilirubin transport, in Liver (PMID 27161652, 27866976)
- Acetaminophen results in increased bilirubin transport, in Serum (PMID 29697884)
- [Acetaminophen results in increased bilirubin transport] which results in increased abundance of Bilirubin, in Serum (PMID 27161652, 29697884)
- [Acetaminophen results in increased bilirubin transport] which results in increased secretion of Bilirubin, in Serum (PMID 27866976)
- Biflavonoids inhibits the reaction [Acetaminophen results in increased bilirubin transport], in Liver (PMID 27161652)
- Biflavonoids inhibits the reaction [[Acetaminophen results in increased bilirubin transport] which results in increased abundance of Bilirubin], in Serum (PMID 27161652)
- lophirone B inhibits the reaction [Acetaminophen results in increased bilirubin transport], in Serum (PMID 29697884)
- lophirone B inhibits the reaction [[Acetaminophen results in increased bilirubin transport] which results in increased abundance of Bilirubin], in Serum (PMID 29697884)
